Pathway figure: Gynecomastia as a presenting symptom of Graves’ disease in a 49-year-old man
Paper: Gynecomastia as a presenting symptom of Graves’ disease in a 49-year-old man. N Mohammadnia, et al. Endocrinol Diabetes Metab Case Rep. 2021;2021:20-0181. PMC8115411, F2

Caption: Underlying mechanisms of gynecomastia in Graves’ disease. The figure shows how thyrotoxicosis results in hormonal disbalance, and thus gynecomastia. The left pathway shows that increased production of thyroid hormones due to Graves’ disease stimulate the liver into an increased expression of SHBG. HNF4A is suspected to play an important role as the underlying mechanism of the upregulation of SHBG. SHBG binds free testosterone more than estrogen, thus creating a relative low testosterone level in comparison to the pre-morbid state. The right pathway illustrates that thyroid hormones stimulate the activity of aromatase in peripheral tissue, thus decreasing the total amount of androgens in the body.
